sirodesmin PL biosynthetic gene cluster (FunBGCs FBGC00054)

Organism: Leptosphaeria maculans
Core enzymes: NRPS, PT (DMATS)

Genes, in cluster order
- sirH (AAS92539.1; 406 aa, -): acetyltransferase SirH
- sirQ (AAS92540.1; 393 aa, -): short-chain dehydrogenase/reductase SirQ
- sirI (AAS92541.1; 413 aa, +): aminotransferase SirI
- sirJ (AAS92542.1; 394 aa, +): dipeptidase SirJ
- sirR (AAS92543.1; 404 aa, +): short-chain dehydrogenase/reductase SirR
- sirB (AAS92544.1; 522 aa, -): cytochrome P450 monooxygenase SirB
- sirP (AAS92545.1; 2176 aa, +): nonribosomal peptide synthetase SirP
- sirG (AAS92546.1; 234 aa, +): glutathione S-transferase SirG
- sirC (AAS92547.1; 470 aa, -): cytochrome P450 monooxygenase SirC
- sirM (AAS92548.1; 414 aa, +): methyltransferase SirM
- sirE (AAS92549.1; 411 aa, -): cytochrome P450 monooxygenase SirE
- sirS (AAS92550.1; 409 aa, +): short-chain dehydrogenase/reductase SirS
- sirZ (AAS92551.1; 500 aa, -): transcription factor SirZ
- sirA (AAS92552.1; 1263 aa, +): ABC transporter SirA
- sirN (AAT01502.1; 284 aa, -): methyltransferase SirN
- sirO (AAS92553.1; 329 aa, +): aldo-keto reductase SirO
- sirD (AAS92554.1; 448 aa, -): DMATS-type prenyltransferase SirD
- sirT (AAS92555.1; 327 aa, +): thioredoxin reductase SirT

References: PMID 15387811, doi:10.1111/j.1365-2958.2004.04215.x